Thiamine metabolism in Methanosarcina acetivorans C2A
Subsystem of OptFlux repository model iVS941, a genome-scale metabolic model of Methanosarcina acetivorans C2A. It holds 3 reactions and 3 genes.
The model file names no subsystems; reactions are grouped by the subsystem or pathway that their identifiers have in BiGG, VMH, KEGG or MetaCyc, so a group may be only a fragment of its pathway.

1. 4 amino 5 hydroxymethyl 2 methylpyrimidine synthetase
   5 amino 1 5 phospho D ribosyl imidazole + 2 H => 4 Amino 5 hydroxymethyl 2 methylpyrimidine + Glycolaldehyde + Phosphate  (cytosol)
   Genes: thiC or thiC or thiC

2. L cysteine [ThiI] sulfurtransferase
   [Enzyme] cysteine + L Cysteine <=> [Enzyme] S sulfanylcysteine + L Alanine  (cytosol)
   Genes: MA_RS01265 or nifS or nifS

3. thiamine kinase
   ATP + Thiamin <=> ADP + H + Thiamin monophosphate  (cytosol)